PLCD1 (1-phosphatidylinositol 4,5-bisphosphate phosphodiesterase delta-1, P51178), Homo sapiens

Lipid metabolism enzyme curated in SwissLipids (SLP:000001065). Curated reactions: 2.

1. H2O + 1,2-diacyl-sn-glycero-3-phospho-1D-myo-inositol-4,5-bisphosphate => 1D-myo-inositol 1,4,5-trisphosphate + 1,2-diacyl-sn-glycerol + H+ (RHEA:33180)
2. 1,2-diacyl-sn-glycero-3-phospho-1D-myo-inositol + H2O => H+ + 1,2-diacyl-sn-glycerol + D-myo-inositol 1-phosphate (RHEA:43485)